tentusscher_2004_mcell (CellML model, repository nickerso/Ten-Tusscher)

Publication: PMID 14656705

This variant describes the human cardiac M-cell, as described in ten Tusscher et al. 2004

Component membrane
  values: V = -86.2 millivolt, R = 8314.47 joule per mole kelvin, T = 310 kelvin, F = 96485.3 coulomb per millimole, Cm = 0.185 microF, V_c = 0.016404 micrometre3, stim_start = 10 millisecond, stim_period = 1000 millisecond, stim_duration = 1 millisecond, stim_amplitude = 52 picoA per picoF, diast_interval = 8 millisecond, action_potential_duration = 347 millisecond
  i_Stim1 = {-stim_amplitude if time - floor(time / stim_period) * stim_period >= stim_start and time - floor(time / stim_period) * stim_period <= stim_start + stim_duration; otherwise 0}
  i_Stim = {i_Stim1 if time < 9100; -stim_amplitude if time >= stim_start + stim_period * 9 + diast_interval + action_potential_duration and time <= stim_start + stim_period * 9 + diast_interval + stim_duration + action_potential_duration; otherwise 0}
  d(V)/dtime = (-1) / 1 * (i_K1 + i_to + i_Kr + i_Ks + i_CaL + i_NaK + i_Na + i_b_Na + i_NaCa + i_b_Ca + i_p_K + i_p_Ca + i_Stim)
Component reversal_potentials
  values: P_kna = 0.03
  E_Na = R * T / F * ln(Na_o / Na_i)
  E_K = R * T / F * ln(K_o / K_i)
  E_Ks = R * T / F * ln((K_o + P_kna * Na_o) / (K_i + P_kna * Na_i))
  E_Ca = 0.5 * R * T / F * ln(Ca_o / Ca_i)
Component inward_rectifier_potassium_current
  values: g_K1 = 5.405 nanoS per picoF
  alpha_K1 = 0.1 / (1 + exp(0.06 * (V - E_K - 200)))
  beta_K1 = (3 * exp(0.0002 * (V - E_K + 100)) + exp(0.1 * (V - E_K - 10))) / (1 + exp((-0.5) * (V - E_K)))
  xK1_inf = alpha_K1 / (alpha_K1 + beta_K1)
  i_K1 = g_K1 * xK1_inf * sqrt(K_o / 5.4) * (V - E_K)
Component rapid_time_dependent_potassium_current
  values: g_Kr = 0.096 nanoS per picoF
  i_Kr = g_Kr * sqrt(K_o / 5.4) * Xr1 * Xr2 * (V - E_K)
Component rapid_time_dependent_potassium_current_Xr1_gate
  values: Xr1 = 0
  xr1_inf = 1 / (1 + exp((-26 - V) / 7))
  alpha_xr1 = 450 / (1 + exp((-45 - V) / 10))
  beta_xr1 = 6 / (1 + exp((V + 30) / 11.5))
  tau_xr1 = 1 * alpha_xr1 * beta_xr1
  d(Xr1)/dtime = (xr1_inf - Xr1) / tau_xr1
Component rapid_time_dependent_potassium_current_Xr2_gate
  values: Xr2 = 1
  xr2_inf = 1 / (1 + exp((V + 88) / 24))
  alpha_xr2 = 3 / (1 + exp((-60 - V) / 20))
  beta_xr2 = 1.12 / (1 + exp((V - 60) / 20))
  tau_xr2 = 1 * alpha_xr2 * beta_xr2
  d(Xr2)/dtime = (xr2_inf - Xr2) / tau_xr2
Component slow_time_dependent_potassium_current
  values: g_Ks = 0.062 nanoS per picoF
  i_Ks = g_Ks * Xs^2 * (V - E_Ks)
Component Figure_5C
  values: V = -40 millivolt, initial = 1
  d(V)/dtime = initial
Component slow_time_dependent_potassium_current_Xs_gate
  values: Xs = 0
  xs_inf = 1 / (1 + exp((-5 - V) / 14))
  alpha_xs = 1100 / sqrt(1 + exp((-10 - V) / 6))
  beta_xs = 1 / (1 + exp((V - 60) / 20))
  tau_xs = 1 * alpha_xs * beta_xs
  d(Xs)/dtime = (xs_inf - Xs) / tau_xs
Component Figure_5A
  values: V = -100 millivolt, initial = 1
  xs_inf = 1 / (1 + exp((-5 - V) / 14))
  xs_inf_2 = xs_inf^2
  d(V)/dtime = initial
Component Figure_5B
  values: V = -50 millivolt, initial = 1
  alpha_xs = 1100 / sqrt(1 + exp((-10 - V) / 6))
  beta_xs = 1 / (1 + exp((V - 60) / 20))
  tau_xs = 1 * alpha_xs * beta_xs
  d(V)/dtime = initial
Component fast_sodium_current
  values: g_Na = 14.838 nanoS per picoF
  i_Na = g_Na * m^3 * h * j * (V - E_Na)
Component fast_sodium_current_m_gate
  values: m = 0
  m_inf = 1 / (1 + exp((-56.86 - V) / 9.03))^2
  alpha_m = 1 / (1 + exp((-60 - V) / 5))
  beta_m = 0.1 / (1 + exp((V + 35) / 5)) + 0.1 / (1 + exp((V - 50) / 200))
  tau_m = 1 * alpha_m * beta_m
  d(m)/dtime = (m_inf - m) / tau_m
Component fast_sodium_current_h_gate
  values: h = 0.75
  h_inf = 1 / (1 + exp((V + 71.55) / 7.43))^2
  alpha_h = {0.057 * exp((-(V + 80)) / 6.8) if V < -40; otherwise 0}
  beta_h = {2.7 * exp(0.079 * V) + 310000 * exp(0.3485 * V) if V < -40; otherwise 0.77 / (0.13 * (1 + exp((V + 10.66) / (-11.1))))}
  tau_h = 1 / (alpha_h + beta_h)
  d(h)/dtime = (h_inf - h) / tau_h
Component fast_sodium_current_j_gate
  values: j = 0.75
  j_inf = 1 / (1 + exp((V + 71.55) / 7.43))^2
  alpha_j = {((-25428) * exp(0.2444 * V) - 6.948e-06 * exp((-0.04391) * V)) * (V + 37.78) / 1 / (1 + exp(0.311 * (V + 79.23))) if V < -40; otherwise 0}
  beta_j = {0.02424 * exp((-0.01052) * V) / (1 + exp((-0.1378) * (V + 40.14))) if V < -40; otherwise 0.6 * exp(0.057 * V) / (1 + exp((-0.1) * (V + 32)))}
  tau_j = 1 / (alpha_j + beta_j)
  d(j)/dtime = (j_inf - j) / tau_j
Component sodium_background_current
  values: g_bna = 0.00029 nanoS per picoF
  i_b_Na = g_bna * (V - E_Na)
Component L_type_Ca_current
  values: g_CaL = 0.000175 litre per farad second
  i_CaL = g_CaL * d * f * fCa * 4 * V * F^2 / (R * T) * (Ca_i * exp(2 * V * F / (R * T)) - 0.341 * Ca_o) / (exp(2 * V * F / (R * T)) - 1)
Component L_type_Ca_current_d_gate
  values: d = 0
  d_inf = 1 / (1 + exp((-5 - V) / 7.5))
  alpha_d = 1.4 / (1 + exp((-35 - V) / 13)) + 0.25
  beta_d = 1.4 / (1 + exp((V + 5) / 5))
  gamma_d = 1 / (1 + exp((50 - V) / 20))
  tau_d = 1 * alpha_d * beta_d + gamma_d
  d(d)/dtime = (d_inf - d) / tau_d
Component Figure_2A
  values: V = -60 millivolt, initial = 1
  d_inf = 1 / (1 + exp((-5 - V) / 7.5))
  d(V)/dtime = initial
Component Figure_2D
  values: d = 0, V = -80 millivolt, initial = 1
  alpha_d = 1.4 / (1 + exp((-35 - V) / 13)) + 0.25
  beta_d = 1.4 / (1 + exp((V + 5) / 5))
  gamma_d = 1 / (1 + exp((50 - V) / 20))
  tau_d = 1 * alpha_d * beta_d + gamma_d
  d(V)/dtime = initial
Component L_type_Ca_current_f_gate
  values: f = 1
  f_inf = 1 / (1 + exp((V + 20) / 7))
  tau_f = 1125 * exp((-(V + 27)^2) / 240) + 80 + 165 / (1 + exp((25 - V) / 10))
  d(f)/dtime = (f_inf - f) / tau_f
Component Figure_2B
  values: V = -80 millivolt, f = 1, initial = 1
  f_inf = 1 / (1 + exp((V + 20) / 7))
  d(V)/dtime = initial
Component Figure_2E
  values: V = -100 millivolt, initial = 1
  tau_f = 1125 * exp((-(V + 27)^2) / 240) + 80 + 165 / (1 + exp((25 - V) / 10))
  d(V)/dtime = initial
Component L_type_Ca_current_fCa_gate
  values: fCa = 1, tau_fCa = 2 millisecond
  alpha_fCa = 1 / (1 + (Ca_i / 0.000325)^8)
  beta_fCa = 0.1 / (1 + exp((Ca_i - 0.0005) / 0.0001))
  gama_fCa = 0.2 / (1 + exp((Ca_i - 0.00075) / 0.0008))
  fCa_inf = (alpha_fCa + beta_fCa + gama_fCa + 0.23) / 1.46
  d_fCa = (fCa_inf - fCa) / tau_fCa
  d(fCa)/dtime = {0 if fCa_inf > fCa and V > -60; otherwise d_fCa}
Component Figure_2C
  values: Ca_i = 0 millimolar, initial = 1
  alpha_fCa = 1 / (1 + (Ca_i / 0.000325)^8)
  beta_fCa = 0.1 / (1 + exp((Ca_i - 0.0005) / 0.0001))
  gama_fCa = 0.2 / (1 + exp((Ca_i - 0.00075) / 0.0008))
  fCa_inf = (alpha_fCa + beta_fCa + gama_fCa + 0.23) / 1.46
  d(Ca_i)/dtime = initial
Component calcium_background_current
  values: g_bca = 0.000592 nanoS per picoF
  i_b_Ca = g_bca * (V - E_Ca)
Component transient_outward_current
  values: g_to = 0.294 nanoS per picoF
  i_to = g_to * r * s * (V - E_K)
Component transient_outward_current_s_gate
  values: s = 1
  s_inf = 1 / (1 + exp((V + 20) / 5))
  tau_s = 85 * exp((-(V + 45)^2) / 320) + 5 / (1 + exp((V - 20) / 5)) + 3
  d(s)/dtime = (s_inf - s) / tau_s
Component Figure_3B
  values: V = -80 millivolt, initial = 1
  s_inf = 1 / (1 + exp((V + 20) / 5))
  d(V)/dtime = initial
Component Figure_3D
  values: V = -100 millivolt, initial = 1
  tau_s = 85 * exp((-(V + 45)^2) / 320) + 5 / (1 + exp((V - 20) / 5)) + 3
  d(V)/dtime = initial
Component Figure_3E
  values: V = -100 millivolt, initial = 1
  tau_s = 1000 * exp((-(V + 67)^2) / 1000) + 8
  d(V)/dtime = initial
Component transient_outward_current_r_gate
  values: r = 0
  r_inf = 1 / (1 + exp((20 - V) / 6))
  tau_r = 9.5 * exp((-(V + 40)^2) / 1800) + 0.8
  d(r)/dtime = (r_inf - r) / tau_r
Component Figure_3A
  values: V = -80 millivolt, initial = 1
  r_inf = 1 / (1 + exp((20 - V) / 6))
  d(V)/dtime = initial
Component Figure_3C
  values: V = -100 millivolt, initial = 1
  tau_r = 9.5 * exp((-(V + 40)^2) / 1800) + 0.8
  d(V)/dtime = initial
Component sodium_potassium_pump_current
  values: P_NaK = 1.362 picoA per picoF, K_mk = 1 millimolar, K_mNa = 40 millimolar
  i_NaK = P_NaK * K_o / (K_o + K_mk) * Na_i / (Na_i + K_mNa) / (1 + 0.1245 * exp((-0.1) * V * F / (R * T)) + 0.0353 * exp((-V) * F / (R * T)))
Component sodium_calcium_exchanger_current
  values: K_NaCa = 1000 picoA per picoF, K_sat = 0.1, alpha = 2.5, gamma = 0.35, Km_Ca = 1.38 millimolar, Km_Nai = 87.5 millimolar
  i_NaCa = K_NaCa * (exp(gamma * V * F / (R * T)) * Na_i^3 * Ca_o - exp((gamma - 1) * V * F / (R * T)) * Na_o^3 * Ca_i * alpha) / ((Km_Nai^3 + Na_o^3) * (Km_Ca + Ca_o) * (1 + K_sat * exp((gamma - 1) * V * F / (R * T))))
Component calcium_pump_current
  values: g_pCa = 0.825 picoA per picoF, K_pCa = 0.0005 millimolar
  i_p_Ca = g_pCa * Ca_i / (Ca_i + K_pCa)
Component potassium_pump_current
  values: g_pK = 0.0146 nanoS per picoF
  i_p_K = g_pK * (V - E_K) / (1 + exp((25 - V) / 5.98))
Component calcium_dynamics
  values: Ca_i = 0.0002 millimolar, Ca_o = 2 millimolar, Ca_SR = 0.2 millimolar, g = 1, tau_g = 2 millisecond, a_rel = 0.016464 millimolar per millisecond, b_rel = 0.25 millimolar, c_rel = 0.008232 millimolar per millisecond, K_up = 0.00025 millimolar, V_leak = 8e-05 per millisecond, Vmax_up = 0.000425 millimolar per millisecond, Buf_c = 0.15 millimolar, K_buf_c = 0.001 millimolar, Buf_sr = 10 millimolar, K_buf_sr = 0.3 millimolar, V_sr = 0.001094 micrometre3
  i_rel = (a_rel * Ca_SR^2 / (b_rel^2 + Ca_SR^2) + c_rel) * d * g
  i_up = Vmax_up / (1 + K_up^2 / Ca_i^2)
  i_leak = V_leak * (Ca_SR - Ca_i)
  g_inf = {1 / (1 + (Ca_i / 0.00035)^6) if Ca_i < 0.00035; otherwise 1 / (1 + (Ca_i / 0.00035)^16)}
  d_g = (g_inf - g) / tau_g
  d(g)/dtime = {0 if g_inf > g and V > -60; otherwise d_g}
  Ca_i_bufc = 1 / (1 + Buf_c * K_buf_c / (Ca_i + K_buf_c)^2)
  Ca_sr_bufsr = 1 / (1 + Buf_sr * K_buf_sr / (Ca_SR + K_buf_sr)^2)
  d(Ca_i)/dtime = Ca_i_bufc * (i_leak - i_up + i_rel - 1 * (i_CaL + i_b_Ca + i_p_Ca - 2 * i_NaCa) / (2 * 1 * V_c * F) * Cm)
  d(Ca_SR)/dtime = Ca_sr_bufsr * V_c / V_sr * (i_up - (i_rel + i_leak))
Component sodium_dynamics
  values: Na_i = 11.6 millimolar, Na_o = 140 millimolar
  d(Na_i)/dtime = (-1) * (i_Na + i_b_Na + 3 * i_NaK + 3 * i_NaCa) * Cm / (1 * V_c * F)
Component potassium_dynamics
  values: K_i = 138.3 millimolar, K_o = 5.4 millimolar
  d(K_i)/dtime = (-1) * (i_K1 + i_to + i_Kr + i_Ks + i_p_K + i_Stim - 2 * i_NaK) * Cm / (1 * V_c * F)
Component time
  values: dummy = 0 millivolt
  d(dummy)/dtime = 1
Component protocol
  values: holding_potential = -80 millivolt, stimulus_potential = -20 millivolt, interpulse_interval = 1000 millisecond
  v = {stimulus_potential if time > 50 and time <= 1050; stimulus_potential if time > 1050 + interpulse_interval and time <= 1080 + interpulse_interval; otherwise holding_potential}